MNXR131244: 2,6-dioxo-6-phenylhexa-3-enoate hydrolase

Reaction: 3,10-diFluoric-2-hydroxy-2,4-pentadienoate + benzoate = 3,10-diFluoric-2-hydroxy-6-oxo-6-phenylhexa-2,4-dienoate + H2O
Not balanced or not checked.
Compounds:
- 3,10-diFluoric-2-hydroxy-2,4-pentadienoate (MNXM166070; sabiorkM:27602)
- benzoate (MNXM217; chebi:16150), C7H5O2, charge -1, SMILES O=C([O-])C1=CC=CC=C1
- 3,10-diFluoric-2-hydroxy-6-oxo-6-phenylhexa-2,4-dienoate (MNXM166071; sabiorkM:27601)
- H2O (WATER; mnx:WATER), H2O, charge 0, SMILES [H]O[H]
EC numbers: 3.7.1.8 (2,6-dioxo-6-phenylhexa-3-enoate hydrolase)

The same reaction in each source database:
- SABIO-RK 12340: H2O + 3,10-diFluoric-2-hydroxy-6-oxo-6-phenylhexa-2,4-dienoate = Benzoate + 3,10-diFluoric-2-hydroxy-2,4-pentadienoate
